Unfolded protein response in mammalian cells
The unfolded protein response in hereditary haemochromatosis. SF De Almeida, et al. J Cell Mol Med. 2008 Apr;12(2):421-434. PMC3822533, F3

The unfolded protein response in mammalian cells. Binding of BiP to unfolded proteins in the ER leads to the activation of PERK, ATF6 and IRE1. PERK activation results in elF2α -mediated repression of general translation, but by allowing ATF4 translation, it also leads to transcriptional up-regulation of some genes, like CHOP. NRF2 phosphorylation by PERK and its translocation to the nucleus promotes the transcription of genes with antioxidant response elements (AREs) in their promoters. Activated ATF6 translocates into the Golgi where, by the action of S1P and S2P proteases, the N-terminal cytoplasmic domain of ATF6 (nATF6) is cleaved. The transcriptionally active nATF6 translocates to the nucleus increasing the transcription of genes with cyclic AMP responsive elements (CREs) or ER stress response elements (ERSEs). Activation of IRE1 leads to the alternative splicing of the mRNA for the XBP-1 transcription factor. IRE1 also binds TRAF2, activating the pro-apoptotic JNK mitogen activated kinase pathway.

Possible Homo sapiens genes, matched automatically to the figure's text: ATF6, TRAF2, ATF4
